HMG CoA Synthesis in Methanococcus maripaludis
Subsystem of Richards2016 - Genome-scale metabolic reconstruction of Methanococcus maripaludis (iMR539) (BioModels BIOMD0000001099), a genome-scale metabolic model of Methanococcus maripaludis. It holds 1 reaction and 1 gene.

reaction | equation | compartment | EC | gene rule | PMID
rxn00947[c0]: Palmitate:CoA ligase (AMP-forming) | H+ + CoA + ATP + Palmitate => PPi + AMP + Palmitoyl-CoA | cytosol | 6.2.1.3 | MMP0566 | -